Pathway figure: Liver fibro-carcinogenesis-related EMT and phospho-Smad signaling during chronic liver disease
Paper: Reversible Human TGF-β Signal Shifting between Tumor Suppression and Fibro-Carcinogenesis: Implications of Smad Phospho-Isoforms for Hepatic Epithelial-Mesenchymal Transitions. Katsunori Yoshida, et al. J Clin Med. 2016 Jan;5(1):7. PMC4730132, Figure 2
Automatic matches of the figure's words to Homo sapiens gene names (unchecked): MAPK8, TGFB2, TGFBR1, FUT1, SERPINE1, SMAD7, MAPK9, TGFB1, TCEA1, TGFB3, MYC, MAPK10

Caption: Liver fibro-carcinogenesis-related EMT and phospho-Smad signaling during chronic liver disease. (A) Prolonged exposure to chronic injury; HSC undergo constitutive activation to become myofibroblasts (MFB)-like cells, which persistently induce deposition of ECM and liver fibrosis. Continuous insults will shift EMT-like cells to complete EMT and pre-neoplastic hepatocytes. (B) During chronic liver injury, pro-inflammatory cytokines (CK), such as TNF-α activate JNK, result in phosphorylation of both Smad2L and Smad3L, both in MFB and pre-neoplastic hepatocyte. P-Smad3L translocates with Smad4 to the nucleus and binds the PAI-1 promoter. After COOH-tail phosphorylation of cytoplasmic pSmad2L by TβRI, pSmad2L/C translocates to the nucleus. Both pSmad2L/C and pSmad3L stimulates PAI-1 transcription and ECM deposition, while they suppress the pSmad3C-mediated tumor suppressive pathway. Pre-neoplastic hepatocytes exhibit the same oncogenic (mitogenic) pSmad3L and fibrogenic pSmad2L signaling as MFB, thereby accelerating liver fibrosis and increasing the risk of HCC. In contrast to Smad7 induction in HSC via the pSmad3C pathway, pSmad3L cannot induce Smad7 in MFB and pre-neoplastic hepatocytes (left). Under a low level of Smad7, the fibrogenic phospho-Smad signaling can constitutively promote ECM deposition by MFB, which may eventually develop into accelerated liver fibro-carcinogenesis.
